Pathway figure: Summary of the effects of FGF19 signaling in specific cell types
Paper: Pharmacologic modulation of bile acid-FXR-FGF15/19 pathway for the treatment of non-alcoholic steatohepatitis. Justin D. Schumacher, et al. Handb Exp Pharmacol. ;256:325-357. PMC7033713, F2
Text mining of the figure suggests these Homo sapiens genes: AGRP, NPY, FGF19
Text mining of the figure suggests these Mus musculus genes: Agrp, Npy, ba
